Pathway: trichothecene biosynthesis
Organism: Gibberella pulicaris

Class: Sesquiterpene biosynthesis

Member: Trichodiene synthase, gene TRI5, UniProt P27679, EC 4.2.3.6
  (2E,6E)-farnesyl diphosphate = trichodiene + diphosphate [RHEA:12052]
